Category: Classic Maple Syrup Urine Disease
Organism: Homo sapiens
Source: DisGeNet, disease

Members (5):
- BCAT2, BCKDHA, BCKDHB, DBT, PPM1K